Increase, De novo lipogenesis leads to Increase, Liver steatosis
Key event relationship 3735, AOP-Wiki
Upstream event: Increase, De novo lipogenesis
Downstream event: Increase, Liver steatosis

Part of:
- Increased 11β-Hydroxysteroid dehydrogenase type 1 activity leading to MASLD progression via lipogenesis-associated mitochondrial dysfunction (AOP 627)
- Increased 11β-Hydroxysteroid dehydrogenase type 1 activity leading to MASLD progression via lipogenesis-associated oxidative stress (AOP 628)
- Increased 11β-Hydroxysteroid dehydrogenase type 1 activity leading to MASLD progression via lipogenesis-associated endoplasmic reticulum stress (AOP 629)